Reaction: Sedoheptulose 1-phosphate <-> Glycerone phosphate + Erythrose (SABIO-RK)

Rattus norvegicus: fructose-bisphosphate aldolase (EC 4.1.2.13), Aldob (P00884). Source: Characterization of mammalian sedoheptulokinase and mechanism of formation of erythritol in sedoheptulokinase deficiency (PMID 18775706).
  - Sedoheptulose 1-phosphate => Glycerone phosphate + Erythrose; tissue liver; rate law Michaelis-Menten; pH 7.5; concentration(Sedoheptulose 1-phosphate) 0 to 0.001 M, concentration(unknown compound) 0.01 mg/ml, Vmax 6.667e-06 mol s^-1 g^-1, Km(Sedoheptulose 1-phosphate) 0.0006 M